Organism: Homo sapiens
Assembly: Heterotridecamer

Components:
- SNRPB (Small nuclear ribonucleoprotein-associated proteins B and B', UniProt P14678), 1 copy
- SNRPE (Small nuclear ribonucleoprotein E, UniProt P62304), 1 copy
- SNRPF (Small nuclear ribonucleoprotein F, UniProt P62306), 1 copy
- SNRPG (Small nuclear ribonucleoprotein G, UniProt P62308), 1 copy
- SNRPD1 (Small nuclear ribonucleoprotein Sm D1, UniProt P62314), 1 copy
- SNRPD2 (Small nuclear ribonucleoprotein Sm D2, UniProt P62316), 1 copy
- SNRPD3 (Small nuclear ribonucleoprotein Sm D3, UniProt P62318), 1 copy
- SNRNP35 (U11/U12 small nuclear ribonucleoprotein 35 kDa protein, UniProt Q16560), 1 copy
- SNRNP48 (U11/U12 small nuclear ribonucleoprotein 48 kDa protein, UniProt Q6IEG0), 1 copy
- PDCD7 (Programmed cell death protein 7, UniProt Q8N8D1), 1 copy
- SNRNP25 (U11/U12 small nuclear ribonucleoprotein 25 kDa protein, UniProt Q9BV90), 1 copy
- ZMAT5 (Zinc finger matrin-type protein 5, UniProt Q9UDW3), 1 copy
- RNA URS000000A142_9606, 1 copy

PDB structures: 8R7N, 9GCL, 9GC0, 9GBZ, 9GCM
EMDB maps: EMD-51233, EMD-51226, EMD-51225, EMD-51234
Evidence: physical interaction evidence used in manual assertion (ECO:0000353); emdb:EMD-18984
References: PMID 39809272, PMID 32315467, PMID 38484052, PMID 23074130, PMID 33509932

Complex: U11 small nuclear ribonucleoprotein complex
Complex Portal accession: CPX-26485
Also called: U11 snRNP core complex; Minor Pre-spliceosome complex

Minor spliceosome building block. The minor spliceosome catalyses the removal of an atypical (U12) class of eukaryotic precursor-mRNA (pre-mRNA) introns and is thought to excise approximately 1 in 300 introns in human pre-mRNA. U12 introns constitute roughly 0.5% of all introns, and are recognizable by their non-consensus AT-AC termini as well as a high degree of conservation at the 5' splice site. U12-dependent introns are thought to be evolutionarily ancient but absent in many species including model organisms such as Caenorhabditis elegans and Saccharomyces cerevisiae. The minor spliceosome contains several specific low-abundance snRNPs, including U11 (this complex), U12, U4atac, U6atac and the common U5 snRNP also present in the major spliceosome. U12-type intron containing genes are mainly related to information processing functions, including DNA replication and repair, transcription, RNA processing, and translation, but can also be found in genes related to cytoskeletal organization, vesicular transport, and voltage-gated ion channel activity.

Properties: The SNRNP25-SNRNP35 dimer interfaces with U11 snRNA at several points, whilst PDCD7 bridges SNRNP25 and SNRNP48 which lie at opposing ends of the complex. Incoming 5' single-stranded pre-mRNA is stabilized by SNRNP48 and ZMAT5 at U11 snRNA's 5'-terminus. This complex pre-assembles with the U12 snRNP (CPX-26487), forming U11-U12 di-snRNP (CPX-26489) to recognize U12-dependent introns. U11-U12 recognition of the intronic splice sites is followed by it's association with the tripartate U4atac/6atac.U5 (CPX-26502) to form the minor pre-B (CPX-26506) complex.

Gene Ontology: mRNA splicing, via spliceosome (GO:0000398); U12-type spliceosomal complex (GO:0005689); spliceosomal complex (GO:0005681)